One subsystem of OptFlux repository model iCyh755, a genome-scale metabolic model of an organism that the file does not name: 2 reactions and 1 gene.
The model file names no subsystems; reactions are grouped by the subsystem or pathway that their identifiers have in BiGG, VMH, KEGG or MetaCyc, so a group may be only a fragment of its pathway.

- NADP + Tetrahydropteridine => H+ + NADPH + Dihydropteridine in the cytosol. 5,6,7,8-tetrahydropteridine:NADPH+ oxidoreductase (EC 1.5.1.34), encoded by Cyan8802_0106.
- NAD + Tetrahydropteridine => NADH + H+ + Dihydropteridine in the cytosol. 5,6,7,8-tetrahydropteridine:NADH+ oxidoreductase (EC 1.5.1.34), encoded by Cyan8802_0106.

Subsystem: tetrahydropteridine recycling